Pathway: L-methionine biosynthesis via salvage pathway
Organism: Shigella boydii serotype 4 (strain Sb227)

Class: Amino-acid biosynthesis

Sub-pathway: S-methyl-5-thio-alpha-D-ribose 1-phosphate from S-methyl-5'-thioadenosine (hydrolase route)
Step 1 of 2: 5'-methylthioadenosine/S-adenosylhomocysteine nucleosidase, gene mtnN (SBO_0148), UniProt Q325Y0, EC 3.2.2.9
  S-adenosyl-L-homocysteine + H2O = S-(5-deoxy-D-ribos-5-yl)-L-homocysteine + adenine [RHEA:17805]
  S-methyl-5'-thioadenosine + H2O = 5-(methylsulfanyl)-D-ribose + adenine [RHEA:13617]
  5'-deoxyadenosine + H2O => 5-deoxy-D-ribose + adenine [RHEA:29859]
  Function: Catalyzes the irreversible cleavage of the glycosidic bond in both 5'-methylthioadenosine (MTA) and S-adenosylhomocysteine (SAH/AdoHcy) to adenine and the corresponding thioribose, 5'-methylthioribose and S-ribosylhomocysteine, respectively. Also cleaves 5'-deoxyadenosine, a toxic by-product of radical S-adenosylmethionine (SAM) enzymes, into 5-deoxyribose and adenine. Thus, is required for in vivo function of the radical SAM enzymes biotin synthase and lipoic acid synthase, that are inhibited by 5'-deoxyadenosine accumulation.
  Evidence for the pathway: by sequence model
